Kinetic measurements of one enzymatic reaction
Homo sapiens: 3alpha-hydroxysteroid dehydrogenase (B-specific) (EC 1.1.1.50), AKR1C4 (P17516). Source: Purification and properties of human hepatic 3 alpha-hydroxysteroid dehydrogenase (PMID 1390284).
  reverse direction; tissue liver; pH 6, 25 °C; Km(11beta,17alpha,21-Trihydroxy-5beta-pregnane-3,20-dione) 1.8e-05 M, Vmax 7.5e-08 mol s^-1 g^-1, concentration(11beta,17alpha,21-Trihydroxy-5beta-pregnane-3,20-dione) 0 to 6e-05 M
  reverse direction; tissue liver; inhibited by Dexamethasone
  reverse direction; tissue liver; inhibited by Dexamethasone acetate
  reverse direction; tissue liver; inhibited by Dexamethasone 21-hemisuccinate
  reverse direction; tissue liver; inhibited by Testosterone

Reaction: NADP+ + Urocortisol <-> H+ + NADPH + 11beta,17alpha,21-Trihydroxy-5beta-pregnane-3,20-dione (SABIO-RK)